TRNA-queuosine biosynthesis in Yersinia pestis bv. Antiqua (strain Nepal516)

Class: tRNA modification

Member: NADPH-dependent 7-cyano-7-deazaguanine reductase, gene queF (YPN_2968), UniProt Q1CFD5, EC 1.7.1.13
  7-aminomethyl-7-carbaguanine + 2 NADP(+) = 7-cyano-7-carbaguanine + 2 NADPH + 3 H(+) [RHEA:13409]
  Location: Cytoplasm
  Evidence for the pathway: by sequence model
Member: Queuine tRNA-ribosyltransferase, gene tgt (YPN_0896), UniProt Q1CLA2, EC 2.4.2.29
  7-aminomethyl-7-carbaguanine + guanosine(34) in tRNA = 7-aminomethyl-7-carbaguanosine(34) in tRNA + guanine [RHEA:24104]
  Cofactors: Zn(2+)
  Function: Catalyzes the base-exchange of a guanine (G) residue with the queuine precursor 7-aminomethyl-7-deazaguanine (PreQ1) at position 34 (anticodon wobble position) in tRNAs with GU(N) anticodons (tRNA-Asp, -Asn, -His and -Tyr). Catalysis occurs through a double-displacement mechanism. The nucleophile active site attacks the C1' of nucleotide 34 to detach the guanine base from the RNA, forming a covalent enzyme-RNA intermediate. The proton acceptor active site deprotonates the incoming PreQ1, allowing a nucleophilic attack on the C1' of the ribose to form the product. After dissociation, two additional enzymatic reactions on the tRNA convert PreQ1 to queuine (Q), resulting in the hypermodified nucleoside queuosine (7-(((4,5-cis-dihydroxy-2-cyclopenten-1-yl)amino)methyl)-7-deazaguanosine).
  Evidence for the pathway: by sequence model
